Causal activity model. Organism: Mus musculus.

1. activity of Flicr [direct assay: PMID 28396406]
   is causally upstream of or within cellular response to interleukin-2 [direct assay: PMID 28396406] (Tregs)
2. activity of Flicr [mutant phenotype: PMID 28396406]
   is causally upstream of or within chromatin organization [mutant phenotype: PMID 28396406] (Flicr Influences Focal Chromatin Accessibility in the Foxp3 Locus)
3. activity of Flicr [mutant phenotype: PMID 28396406]
   is causally upstream of or within, negative effect (-) step 4 (gene expression) [mutant phenotype: PMID 28396406]
4. gene expression
   input: Foxp3 [PMID 28396406]
   part of: defense response to virus [PMID 28396406]
5. activity of Il2 [direct assay: PMID 28396406]
   is causally upstream of or within step 6 (gene expression) [direct assay: PMID 28396406]
6. gene expression
   input: Flicr [PMID 28396406]
7. activity of Foxp3 [mutant phenotype: PMID 28396406]
   is causally upstream of or within step 8 (gene expression) [mutant phenotype: PMID 28396406]
8. gene expression
   input: Flicr [PMID 28396406]
Other statements:
- Flicr (located in nucleus) [direct assay: PMID 28396406]

Gene products: Flicr, Foxp3, Il2

Model: Flicr PMID:28396406